SynGO synapse annotation of Phb2
GO-CAM causal activity model. Organism: Rattus norvegicus.
Rationale: Component of affinity-purified detergent-insoluble PSD-95- based postsynaptic complexes.. Experimental description: Adult Sprague-Dawley rats were custom collected by Pel Freez Biologicals (Rogers, AR) p. 1750
Gene products: Phb2

Annotated activities:
1. activity of Phb2 [cell fractionation, mass spectrometry: PMID 17623647]
   occurs in: postsynaptic density (part of glutamatergic synapse (part of brain)) [PMID 17623647]